Calvin cycle: steps and enzymes across species

Class: Carbohydrate biosynthesis. Curated in 98 organisms.

Members:
- Fructose-1,6-bisphosphatase class 1 (EC 3.1.3.11), 33 proteins: beta-D-fructose 1,6-bisphosphate + H2O = beta-D-fructose 6-phosphate + phosphate
- D-fructose 1,6-bisphosphatase class 2/sedoheptulose 1,7-bisphosphatase (EC 3.1.3.11, 3.1.3.37), 29 proteins: beta-D-fructose 1,6-bisphosphate + H2O = beta-D-fructose 6-phosphate + phosphate; D-sedoheptulose 1,7-bisphosphate + H2O = D-sedoheptulose 7-phosphate + phosphate
- Transketolase (EC 2.2.1.1), 13 proteins: D-sedoheptulose 7-phosphate + D-glyceraldehyde 3-phosphate = aldehydo-D-ribose 5-phosphate + D-xylulose 5-phosphate
- Fructose-1,6-bisphosphatase, chloroplastic (EC 3.1.3.11), 7 proteins: beta-D-fructose 1,6-bisphosphate + H2O = beta-D-fructose 6-phosphate + phosphate
- Glyceraldehyde-3-phosphate dehydrogenase A, chloroplastic (EC 1.2.1.13), 7 proteins: D-glyceraldehyde 3-phosphate + phosphate + NADP(+) = (2R)-3-phospho-glyceroyl phosphate + NADPH + H(+)
- Phosphoglycerate kinase, chloroplastic (EC 2.7.2.3), 7 proteins: (2R)-3-phosphoglycerate + ATP = (2R)-3-phospho-glyceroyl phosphate + ADP
- Phosphoribulokinase (EC 2.7.1.19), 6 proteins: D-ribulose 5-phosphate + ATP = D-ribulose 1,5-bisphosphate + ADP + H(+)
- Fructose-1,6-bisphosphatase class 1 1 (EC 3.1.3.11), 6 proteins: beta-D-fructose 1,6-bisphosphate + H2O = beta-D-fructose 6-phosphate + phosphate
- Fructose-1,6-bisphosphatase class 1 2 (EC 3.1.3.11), 6 proteins: beta-D-fructose 1,6-bisphosphate + H2O = beta-D-fructose 6-phosphate + phosphate
- Phosphoribulokinase, chloroplastic (EC 2.7.1.19), 6 proteins: D-ribulose 5-phosphate + ATP = D-ribulose 1,5-bisphosphate + ADP + H(+)
- Sedoheptulose-1,7-bisphosphatase, chloroplastic (EC 3.1.3.37), 4 proteins: D-sedoheptulose 1,7-bisphosphate + H2O = D-sedoheptulose 7-phosphate + phosphate
- Triosephosphate isomerase, chloroplastic (EC 5.3.1.1), 4 proteins: D-glyceraldehyde 3-phosphate = dihydroxyacetone phosphate
- Transketolase, chloroplastic (EC 2.2.1.1), 4 proteins: D-sedoheptulose 7-phosphate + D-glyceraldehyde 3-phosphate = aldehydo-D-ribose 5-phosphate + D-xylulose 5-phosphate
- Fructose-bisphosphate aldolase (EC 4.1.2.13), 3 proteins: beta-D-fructose 1,6-bisphosphate = D-glyceraldehyde 3-phosphate + dihydroxyacetone phosphate
- Ribulose-phosphate 3-epimerase, chloroplastic (EC 5.1.3.1), 3 proteins: D-ribulose 5-phosphate = D-xylulose 5-phosphate
- Glyceraldehyde-3-phosphate dehydrogenase B, chloroplastic (EC 1.2.1.13), 3 proteins: D-glyceraldehyde 3-phosphate + phosphate + NADP(+) = (2R)-3-phospho-glyceroyl phosphate + NADPH + H(+)
- Fructose-bisphosphate aldolase 2 (EC 4.1.2.13), 2 proteins: beta-D-fructose 1,6-bisphosphate = D-glyceraldehyde 3-phosphate + dihydroxyacetone phosphate
- Glyceraldehyde-3-phosphate dehydrogenase 2 (EC 1.2.1.59), 2 proteins: D-glyceraldehyde 3-phosphate + phosphate + NADP(+) = (2R)-3-phospho-glyceroyl phosphate + NADPH + H(+); D-glyceraldehyde 3-phosphate + phosphate + NAD(+) = (2R)-3-phospho-glyceroyl phosphate + NADH + H(+)
- Glyceraldehyde-3-phosphate dehydrogenase, chloroplastic (EC 1.2.1.13), 2 proteins: D-glyceraldehyde 3-phosphate + phosphate + NADP(+) = (2R)-3-phospho-glyceroyl phosphate + NADPH + H(+)
- Fructose-bisphosphate aldolase 1 (EC 4.1.2.13), 1 protein: beta-D-fructose 1,6-bisphosphate = D-glyceraldehyde 3-phosphate + dihydroxyacetone phosphate
- Phosphoribulokinase 1 (EC 2.7.1.19), 1 protein: D-ribulose 5-phosphate + ATP = D-ribulose 1,5-bisphosphate + ADP + H(+)
- Phosphoribulokinase 2 (EC 2.7.1.19), 1 protein: D-ribulose 5-phosphate + ATP = D-ribulose 1,5-bisphosphate + ADP + H(+)
- Fructose-bisphosphate aldolase, chromosomal (EC 4.1.2.13), 1 protein: beta-D-fructose 1,6-bisphosphate = D-glyceraldehyde 3-phosphate + dihydroxyacetone phosphate
- Fructose-bisphosphate aldolase, plasmid (EC 4.1.2.13), 1 protein: beta-D-fructose 1,6-bisphosphate = D-glyceraldehyde 3-phosphate + dihydroxyacetone phosphate
- Glyceraldehyde-3-phosphate dehydrogenase, chromosomal (EC 1.2.1.12), 1 protein: D-glyceraldehyde 3-phosphate + phosphate + NAD(+) = (2R)-3-phospho-glyceroyl phosphate + NADH + H(+)
- Glyceraldehyde-3-phosphate dehydrogenase, plasmid (EC 1.2.1.12), 1 protein: D-glyceraldehyde 3-phosphate + phosphate + NAD(+) = (2R)-3-phospho-glyceroyl phosphate + NADH + H(+)
- Phosphoglycerate kinase, chromosomal (EC 2.7.2.3), 1 protein: (2R)-3-phosphoglycerate + ATP = (2R)-3-phospho-glyceroyl phosphate + ADP
- Phosphoglycerate kinase, plasmid (EC 2.7.2.3), 1 protein: (2R)-3-phosphoglycerate + ATP = (2R)-3-phospho-glyceroyl phosphate + ADP
- Transketolase, chromosomal (EC 2.2.1.1), 1 protein: D-sedoheptulose 7-phosphate + D-glyceraldehyde 3-phosphate = aldehydo-D-ribose 5-phosphate + D-xylulose 5-phosphate
- Transketolase, plasmid (EC 2.2.1.1), 1 protein: D-sedoheptulose 7-phosphate + D-glyceraldehyde 3-phosphate = aldehydo-D-ribose 5-phosphate + D-xylulose 5-phosphate
- Phosphoribulokinase, plasmid (EC 2.7.1.19), 1 protein: D-ribulose 5-phosphate + ATP = D-ribulose 1,5-bisphosphate + ADP + H(+)
- Phosphoribulokinase, chromosomal (EC 2.7.1.19), 1 protein: D-ribulose 5-phosphate + ATP = D-ribulose 1,5-bisphosphate + ADP + H(+)
- Transketolase 2 (EC 2.2.1.1), 1 protein: D-sedoheptulose 7-phosphate + D-glyceraldehyde 3-phosphate = aldehydo-D-ribose 5-phosphate + D-xylulose 5-phosphate
- Transketolase 1 (EC 2.2.1.1), 1 protein: D-sedoheptulose 7-phosphate + D-glyceraldehyde 3-phosphate = aldehydo-D-ribose 5-phosphate + D-xylulose 5-phosphate
- D-fructose 1,6-bisphosphatase class 2/sedoheptulose 1,7-bisphosphatase 1 (EC 3.1.3.11, 3.1.3.37), 1 protein: beta-D-fructose 1,6-bisphosphate + H2O = beta-D-fructose 6-phosphate + phosphate; D-sedoheptulose 1,7-bisphosphate + H2O = D-sedoheptulose 7-phosphate + phosphate
- D-fructose 1,6-bisphosphatase class 2/sedoheptulose 1,7-bisphosphatase 2 (EC 3.1.3.11, 3.1.3.37), 1 protein: beta-D-fructose 1,6-bisphosphate + H2O = beta-D-fructose 6-phosphate + phosphate; D-sedoheptulose 1,7-bisphosphate + H2O = D-sedoheptulose 7-phosphate + phosphate
- Fructose-1,6-bisphosphatase class 1 3 (EC 3.1.3.11), 1 protein: beta-D-fructose 1,6-bisphosphate + H2O = beta-D-fructose 6-phosphate + phosphate
- Phosphoglycerate kinase 2, chloroplastic (EC 2.7.2.3), 1 protein: (2R)-3-phosphoglycerate + ATP = (2R)-3-phospho-glyceroyl phosphate + ADP
- Fructose-1,6-bisphosphatase 1, chloroplastic (EC 3.1.3.11), 1 protein: beta-D-fructose 1,6-bisphosphate + H2O = beta-D-fructose 6-phosphate + phosphate
- Glyceraldehyde-3-phosphate dehydrogenase GAPA1, chloroplastic (EC 1.2.1.13), 1 protein: D-glyceraldehyde 3-phosphate + phosphate + NADP(+) = (2R)-3-phospho-glyceroyl phosphate + NADPH + H(+)
- Glyceraldehyde-3-phosphate dehydrogenase GAPA2, chloroplastic (EC 1.2.1.13), 1 protein: D-glyceraldehyde 3-phosphate + phosphate + NADP(+) = (2R)-3-phospho-glyceroyl phosphate + NADPH + H(+)
- Glyceraldehyde-3-phosphate dehydrogenase GAPB, chloroplastic (EC 1.2.1.13), 1 protein: D-glyceraldehyde 3-phosphate + phosphate + NADP(+) = (2R)-3-phospho-glyceroyl phosphate + NADPH + H(+)
- Phosphoglycerate kinase 1, chloroplastic (EC 2.7.2.3), 1 protein: (2R)-3-phosphoglycerate + ATP = (2R)-3-phospho-glyceroyl phosphate + ADP
- Ribulose-5-phosphate-3-epimerase, chloroplastic (EC 5.1.3.1), 1 protein: D-ribulose 5-phosphate = D-xylulose 5-phosphate
- Transketolase-1, chloroplastic (EC 2.2.1.1), 1 protein: D-sedoheptulose 7-phosphate + D-glyceraldehyde 3-phosphate = aldehydo-D-ribose 5-phosphate + D-xylulose 5-phosphate
- Transketolase-2, chloroplastic (EC 2.2.1.1), 1 protein: D-sedoheptulose 7-phosphate + D-glyceraldehyde 3-phosphate = aldehydo-D-ribose 5-phosphate + D-xylulose 5-phosphate
- Glyceraldehyde-3-phosphate dehydrogenase, chloroplastic (EC 1.2.1.59), 1 protein: D-glyceraldehyde 3-phosphate + phosphate + NADP(+) = (2R)-3-phospho-glyceroyl phosphate + NADPH + H(+); D-glyceraldehyde 3-phosphate + phosphate + NAD(+) = (2R)-3-phospho-glyceroyl phosphate + NADH + H(+)
- Phosphoribulokinase, 40 kDa subunit (EC 2.7.1.19), 1 protein: D-ribulose 5-phosphate + ATP = D-ribulose 1,5-bisphosphate + ADP + H(+)
- Phosphoribulokinase, 41 kDa subunit (EC 2.7.1.19), 1 protein: D-ribulose 5-phosphate + ATP = D-ribulose 1,5-bisphosphate + ADP + H(+)
- Transketolase 10 (EC 2.2.1.1), 1 protein: D-sedoheptulose 7-phosphate + D-glyceraldehyde 3-phosphate = aldehydo-D-ribose 5-phosphate + D-xylulose 5-phosphate
- Transketolase 7 (EC 2.2.1.1), 1 protein: D-sedoheptulose 7-phosphate + D-glyceraldehyde 3-phosphate = aldehydo-D-ribose 5-phosphate + D-xylulose 5-phosphate
